Mmp20 (MGI:MGI:1353466)
GO-CAM causal activity model. Organism: Mus musculus.

Annotated activities:
- Mmp20 acts causally upstream of or within extracellular matrix disassembly (occurs in enamel organ) [PMID 22243248]
- Mmp20 acts causally upstream of or within protein catabolic process (occurs in enamel organ) [PMID 22243248]
- Mmp20 acts causally upstream of or within amelogenesis (occurs in incisor) [PMID 15557396]
- Mmp20 acts causally upstream of or within amelogenesis [PMID 22243248]